Curated chemical-gene interactions, Comparative Toxicogenomics Database (part 1 of 12)
Organism: Homo sapiens

The compound results in decreased expression of mRNA:
- A1BG, A1BG-AS1, AAAS, AACS, AAGAB, AAMP, AAR2, AARS1, AARS2, AARSD1, LMTK1, ABCA1, ABCA15P, ABCA2, ABCA5, ABCB6, ABCB8, ABCB9, ABCC10, ABCC12, ABCD1, ABCD4, ABCF1, ABCF2, ABCG1, ABHD10, ABHD12, ABHD14A-ACY1, ABHD14B, ABHD15, ABHD16A, ABHD17A, ABHD2, ABHD8, ABL2, ABLIM2, ABR, ABT1, ABTB1, ABTB2, ACAA1, ACACB, ACAD8, ACAD9, ACADS, ACADSB, ACADVL, ACAP1, ACAT1, ACBD3, ACBD4, ACD, ACER3, ACLY, ACO2, ACOT6, ACOT7, ACOT8, ACOT9, ACOX3, ACOXL, ACP2, ACRBP, ACSF3, ACSL4, ACSS1, ACTG1P20, ACTL10, ACTL6A, ACTN3, ACTR1A, ACTR1B, ACTR3-AS1, ACVR1B, ACY1, ACYP2, ADA, ADAM11, ADAM12, ADAM15, ADAM17, ADAM19, ADAM8, ADAMTS1, ADAMTS12, ADAMTS13, ADAMTS2, ADAMTS5, ADAMTS6, ADAMTS7, ADAMTS7P1, ADAMTSL4, ADAMTSL5, ADAT3, ADCK5, ADCY3, ADCY6, ADCY9, ADGRB2, ADGRL1-AS1, ADGRV1, ADI1, ADIPOR1, ADIRF, ADISSP, ADM, ADM5, ADNP2, ADO, ADORA2A, ADPGK, ADRM1, ADSL, ADSS1, AEBP1, AFAP1, AFF1, AFF1-AS1, AFG3L1P, AFG3L2, AGAP1, AGAP11, AGAP2, AGAP2-AS1, AGAP3, AGBL2, AGBL5-AS1, AGER, AGFG2, AGMAT, AGO2, AGRN, AGTRAP, AHCY, AHCYL1, AHNAK, AHNAK2, AHSA2P, AIFM3, AIMP2, AIRIM, AJM1, AK1, AK2, AK7, AK8, AKAP1, AKAP8, AKIRIN1, AKNA (PMID 34520756)
- AKR1B1, AKT1, AKT1S1, ALAD, ALAS1, ALDH16A1, ALDH1A3-AS1, ALDH1L1, ALDH1L1-AS2, ALDH3A2, ALDH3B1, ALDH6A1, ALDOA, ALG1, ALG12, ALG2, ALG3, ALKBH1, ALKBH4, ALKBH5, ALKBH6, ALKBH7, ALS2, ALYREF, AMDHD2, AMH, AMIGO2, AMIGO3, AMMECR1L, AMN, AMOTL2, AMPD3, ANAPC11, ANAPC2, ANAPC7, ANG, ANGPTL2, ANK1, ANK2, ANK3, ANKFN1, ANKLE2, ANKMY1, ANKRD1, ANKRD10, ANKRD12, ANKRD13B, ANKRD13C, ANKRD13D, ANKRD16, ANKRD20A5P, ANKRD23, ANKRD24, ANKRD27, ANKRD28, ANKRD34A, ANKRD39, ANKRD52, ANKRD54, ANKRD9, ANKS3, ANO2, ANO6, ANO8, ANP32A, ANP32A-IT1, ANPEP, ANTKMT, ANTXR2, ANXA2P2, ANXA2R-AS1, ANXA5, ANXA6, ANXA8L1, AOC2, AOPEP, AP1B1, AP1G2, AP1M1, AP1S1, AP2A1, AP2A2, AP2M1, AP3D1, AP4M1, AP4S1, AP5B1, AP5S1, AP5Z1, APBA3, APBB1, APBB1IP, APC2, APEX2, APH1A, APLF, APLP2, APOA1, APOBEC3A_B, APOBEC3B, APOBEC3D, APOBEC3F, APOBEC3G, APOE, APOL1, APOL2, APOL3, APRG1, APRT, ARAF, ARAP1, ARAP3, ARC, ARCN1, AREG, AREL1, ARF1, ARF6, ARFGAP1, ARFGAP2, ARFGAP3, ARFIP2, ARFRP1, ARGLU1, ARHGAP1, ARHGAP22, ARHGAP27, ARHGAP27P1, ARHGAP27P1-BPTFP1-KPNA2P3, ARHGAP33, ARHGAP35, ARHGAP4, ARHGAP42-AS1, ARHGAP44, ARHGAP45, ARHGEF1, ARHGEF10, ARHGEF10L, ARHGEF17, ARHGEF18, ARHGEF19, ARHGEF25, ARHGEF34P, ARHGEF35, ARHGEF35-AS1, ARHGEF4, ARID1A, ARID5A, ARID5B, ARL16 (PMID 34520756)
- ARL2, ARL2BP, ARL2-SNX15, ARL4D, ARL5B, ARL6IP4, ARL8A, ARL8B, ARMC6, ARMC7, ARMC9, ARMCX4, ARPC1B, ARPC3, ARPC5, ARPC5L, ARPIN, ARRB2, ARRDC1, ARRDC1-AS1, ARRDC2, ARRDC3, ARSA, ARSG, ARSI, ARVCF, ASAP1-IT1, ASAP2, ASB6, ASCC2, ASF1B, ASGR1, ASH1L-AS1, ASIC3, ASL, ASMTL, ASMTL-AS1, ASPHD1, ASPHD2, ASPSCR1, ATAD3A, ATAD3B, ATAD3C, ATAT1, ATF4, ATG101, ATG16L1, ATG16L2, ATG2A, ATG3, ATG4B, ATG9A, ATN1, ATOH7, ATOSB, ATOX1, ATP13A1, ATP13A2, ATP1B1, ATP1B3, ATP23, ATP2A1, ATP2A1-AS1, ATP2A2, ATP2B1, ATP2B4, ATP5F1D, ATP5F1E, ATP5IF1, ATP5ME, ATP5MF, ATP5MF-PTCD1, ATP5MGL, ATP5MJ, ATP5MK, ATP5PO, ATP6AP1, ATP6AP2, ATP6V0A1, ATP6V0B, ATP6V0C, ATP6V0D1, ATP6V0E1, ATP6V0E2, ATP6V0E2-AS1, ATP6V1B2, ATP6V1E1, ATP6V1G1, ATP8B2, ATP8B3, ATP9A, ATRAID, ATRIP, ATRIP-TREX1, ATXN1, ATXN1L, ATXN2-AS, ATXN2L, ATXN7L2, ATXN7L3, ATXN7L3B, AUP1, AURKAIP1, AUTS2, AVL9, AXIN1, AXIN2, AXL, AZIN1, B2M, B3GALT4, B3GALT6, B3GAT3, B3GNT2, B3GNT4, B3GNT8, B3GNT9, B4GALNT1, B4GALNT4, B4GALT2, B4GALT7, B4GAT1, B4GAT1-DT, B9D1, B9D2, BABAM2-AS1, BACC1, BACE1, BACH1, BAD, BAG1, BAG5, BAG6, BAHCC1, BAHD1, BAIAP2-DT, BAIAP2L1, BAK1, BAMBI, BANF1, BANP, BAP1, BARD1, BATF3, BAX, BBC3, BBLN, BBS1, BCAM, BCAP31 (PMID 34520756)
- BCAR3, BCAT2, BCKDK, BCL10, BCL10-AS1, BCL2, BCL2L12, BCL2L2, BCL2L2-PABPN1, BCL3, BCL6, BCL7B, BCL9L, BCR, BCRP3, BECN1, BET1L, BFAR, BGLAP, BHLHE41, BICD2, BICDL2, BICRA, BID, BIN3, BIRC3, BLCAP, BLOC1S1, BLOC1S1-RDH5, BLOC1S3, BLOC1S4, BLVRB, BMAL1, BMI1, BMP6, BMP8A, BMP8B, BMPER, BNIP1, BNIP2, BNIP3, BNIP3L, BOD1, BOK-AS1, BOLA1, BOLA2, BOLA2B, BOLA2-SMG1P6, BOLA3, BOP1, BORCS6, BORCS7, BORCS8, BORCS8-MEF2B, BPHL, BPNT2, BRAT1, BRD1, BRD3, BRD3OS, BRD9, BRF1, BRI3, BRICD5, BRIP1, BRK1, BRMS1, BRPF1, BRSK1, BRSK2, BRWD1-AS2, BSG, BTBD16, BTBD2, BTBD6, BTG2, BTG2-DT, BTG3-AS1, BTG4, BTN2A1, BUB1B, BUB1B-PAK6, BUD13, BUD23, BUD31, BYSL, BZW1, C10orf95, C10orf95-AS1, C11orf71, C11orf98, C12orf76, C13orf46, C14orf119, C14orf132, C15orf61, CLMB, C16orf95-DT, C17orf100, C17orf107, C17orf58, C19orf12, C19orf25, C19orf44, C19orf48P, C19orf53, C19orf67, C19orf73, C1GALT1C1, C1orf116, C1orf122, C1orf159, C1orf216, C1orf52, C1orf56, C1QTNF1, C1QTNF5, C1QTNF6, C1QTNF7-AS1, C1RL, C1RL-AS1, C2, C20orf204, C21orf58, C21orf91, C21orf91-OT1, C22orf46P, C2CD2L, C2CD4A, C2CD4D-AS1, C2orf42, MISO1, C3orf52, C4A, C4B_2, C4orf36, C4orf46, C5orf15, C5orf24, C6orf120, C6orf136, C6orf141, C8orf33, C8orf48, C8orf58, C8orf76, C8orf82, C8orf88, C9orf163, C9orf40 (PMID 34520756)
- C9orf78, CA12, CA13, CA5BP1, CAB39, CABIN1, CABLES2, CABYR, CACFD1, CACNA2D2, CACNA2D3, CACNB1, CACNB3, CACNG4, CACNG8, CACTIN, CACTIN-AS1, CAD, CADPS, CALHM2, CALM1, CALM2, CALM3, CALML4, CALN1, CALR, CALR3, CALU, CAMK1, CAMK2G, CAMKK1, CAMKK2, CAMLG, CAMTA1-DT, CAMTA2, CAND1.11, CAND2, CANT1, CAPG, CAPN10, CAPN10-DT, CAPN15, CAPN3, CAPN5, CAPNS1, CAPS, CAPZA1, CARD14, CARHSP1, CARM1, CARMIL2, CARS1, CARS2, CASKIN2, CASP3, CASP9, CASZ1, CATIP-AS1, CATSPERG, CATSPERZ, CAV1, CAVIN1, CAVIN2, CBLN3, CBR1, CBR1-AS1, CBR3, CBR3-AS1, CBX2, CBX3P2, CBX6, CBX7, CBY1, CC2D1A, CC2D1B, CCBE1, CCDC102A, CCDC106, CCDC107, CCDC117, CCDC12, CCDC122, CCDC124, CCDC126, CCDC127, CCDC13, CCDC137, CCDC142, CCDC154, CCDC157, CCDC17, CCDC180, CCDC183, CCDC22, CCDC24, CCDC28B, CCDC40, CCDC43, CCDC50, CCDC57, CCDC71, CCDC71L, CCDC74A, CCDC74B, CCDC80, CCDC86, CCDC87, CCDC88C, CCDC9, CCDC97, CCDC9B, CCL2, CCNB1IP1, CCND3, CCNDBP1, CCNF, CCNI2, CCNJ, CCNK, CCNL1, CCNL2, CCNO, CCNP, CCNT1, CCNYL1, CCR10, CCSAP, CCT2, CCT5, CCT6A, CCT6A2P, CCT7, CCT8, CD109, CD109-AS1, CD151, CD160, CD164, CD226, CD24, CD276, CD2BP2, CD320, CD40, CD55, CD68, CD70, CD72, CD81-AS1, CD82 (PMID 34520756)
- CD99, CDAN1, CDC14B, CDC20, CDC25B, CDC34, CDC37, CDC37L1, CDC42, CDC42BPB, CDC42EP1, CDC42EP4, CDC42SE1, CDC45, CDCA4, CDCA5, CDH24, CDIPT, CDK10, CDK13-DT, CDK16, CDK18, CDK20, CDK2AP1, CDK2AP2, CDK3, CDK4, CDK5, CDK5R1, CDK5RAP3, CDK9, CDKL5, CDKN2AIP, XTBD1, CDKN2D, CDPF1, CDR2-DT, CDR2L, CDRT15P3, CDT1, CDV3, CEACAM19, CEBPB, CEBPB-AS1, CEL, CELF5, CELF6, CELP, CELSR3, CEMIP2, CENATAC, CENPA, CENPBD2P, CENPM, CENPN, CENPT, CENPV, CENPX, CEP104, CEP131, CEP19, CEP250, CEP295NL, CEP63, CEP72, CEP72-DT, CEP83-DT, CEP89, CEP95, CERCAM, CERK, CERNA1, CERS2, CERS4, CERS5, CES2, CFAP157, CFAP184, CFAP20, CFAP20DC, CFAP251, CFAP298, CFAP43, CFAP53, CFAP54, CFB, CFD, CFL2, CGAS, CGN, CGNL1, CGREF1, CHAC1, CHAC2, CHADL, CHAF1A, CHAMP1, CHCHD1, CHCHD2, CHCHD5, CHERP, CHFR, CHID1, CHKA, CHKB, CHKB-CPT1B, CHKB-DT, CHLSN, CHMP2A, CHMP3, CHMP4A, CHMP4B, CHMP6, CHMP7, CHPF2, CHRAC1, CHRFAM7A, CHRM3, CHRM4, CHRM5, CHRNA10, CHST1, CHST12, CHST13, CHST14, CHST15, CHST2, CHTF18, CHTOP, CHURC1, CIAO2B, CIAPIN1, CIB1, CIC, CIITA, CILP2, CIPC, CIRBP, CIRBP-AS1, CISD1, CISD3, CITED2, CIZ1, CKAP4, CKS2, CLASRP, CLBA1, CLCN2, CLCN6, CLCN7 (PMID 34520756)
- CLDN15, CLDN9, CLDND2, CLHC1, CLIC1, CLIC4, CLIP2, CLMP, CLN6, CLN8, CLNS1A, CLPP, CLPTM1, CLPTM1L, CLTA, CLTB, CLUH, CLYBL, CMC2, CMTM6, CMTR2, CNDP2, CNGB1, CNIH2, CNKSR1, CNN3, CNN3-DT, CNNM3, CNOT3, CNP, CNPY2, CNTNAP1, COA6, COA8, COASY, COG1, COG8, COIL, COL12A1, COL18A1, COL1A1, COL20A1, COL4A1, COL4A2, COL4A3, COL5A2, COL6A1, COL6A2, COL7A1, COL8A1, COL8A2, COLGALT1, COLQ, COMMD3, COMMD3-BMI1, COMMD4, COMMD4P1, COMMD4P2, COMMD5, COMMD6, COMMD7, COMT, COMTD1, COPB1, COPB2, COPE, COPG1, COPS3, COPS6, COPS9, COQ10A, COQ10B, COQ6, COQ7, COQ8B, CORIN, CORO2A, CORO2B, CORO6, CORO7, CORO7-PAM16, COSMOC, COX17, COX18, COX19, COX20, COX4I1, COX5A, COX5B, COX7A2L, COX8A, COXFA4L2, CPEB2, CPEB4, CPLANE2, CPNE2, CPSF1, CPSF4, CPSF7, CPT1A, CPT1B, CPT1C, CPT2, CPTP, CPZ, CRABP2, CRAMP1, CRAT, CREB3, CREB3L1, CREB5, CREBZF, CRELD2, CREM, CRIM1, CRIM1-DT, CRIP2, CRK, CROCC, CROCCP2, CRTAC1, CRTC1, CRTC2, CRY1, CRY2, CRYBB2P1, CRYBB3, CRYBG2, CRYM, CSDC2, CSF1, CSF1R, CSK, CSNK1A1, CSNK1G2, CSNK2B, CSPG4, CSRP2, CST3, CSTB, CTAGE15, CTAGE4, CTAGE6, CTAGE8, CTBP1, CTBP1-DT, CTC-338M12.4, CTDNEP1, CTDP1, CTDSP1 (PMID 34520756)
- CTF1, CTH, CTIF, CTNNA1, CTNNBIP1, CTNND1, CTNS, CTPS1, CTR9, CTSA, CTSB, CTSD, CTSF, CTSL, CTSZ, CTTN, CTU2, CUEDC2, CUL7, CUL9, CUTA, CUX1, CWC25, CXCL1, CXCL3, CXorf38, CXXC1, CYB561, CYB561D1, CYB561D2, CYB5D2, CYB5R3, CYBC1, CYC1, CYCS, CYFIP1, CYP20A1, CYP21A1P, CYP21A2, CYP26B1, CYP27B1, CYREN, CYRIB, CYSTM1, CYTH2, CYTH3, D2HGDH, DAD1, DAG1, DAGLA, DALRD3, DANCR, DAP, DAPK1, DARS1-AS1, DAXX, DAZAP1, DAZAP2, DBI, DBN1, DBNDD1, DBNDD2, DBNL, DCAF1, DCAF15, DCAF4, DCLK1, DCLRE1C, DCST1-AS1, DCT, DCTD, DCTN2, DCTPP1, DDA1, DDAH2, DDB1, DDC, DDIT3, DDIT4, DDN, DDOST, DDRGK1, DDT, DDTL, DDX11L2, DDX19A, DDX19B, DDX20, DDX21, DDX23, DDX24, DDX27, DDX28, DDX39A, DDX39B, DDX3X, DDX41, DDX47, DDX49, DDX5, DDX51, DDX54, DDX56, DDX59, DDX59-AS1, DEAF1, DECR2, DEF8, DEGS1, DELE1, DENND10, DENND3, DENND4B, DENND5B-AS1, DENND6B, DENR, DEPP1, DEPTOR, DERL1, DEXI, DFFA, DFFB, DGCR2, DGCR6L, DGCR8, DGKA, DGKQ, DGKZ, DGUOK, DHH, DHPS, DHRS11, DHRS12, DHRS13, DHRS4, DHRS4-AS1, DHRS7, DHTKD1, DHX16, DHX30, DHX34, DHX37, DHX38, DHX58, DIABLO, DIAPH1, DIMT1, DIP2C, DIRC3, DISP2 (PMID 34520756)
- DKC1, DKK3, DLG4, DLG5-AS1, DLGAP1, DLGAP3, DLGAP4, DLL3, DLL4, DLST, DLX3, DM1-AS, DMAC2, DMAP1, DMPK, DMRTA1, DMRTA2, DMTN, DMWD, DNAAF2, DNAAF3, DNAAF5, DNAH1, DNAH10, DNAH11, DNAH17, DNAH3, DNAJA2, DNAJB1, DNAJB11, DNAJB12, DNAJB2, DNAJB5, DNAJB9, DNAJC14, DNAJC17, DNAJC2, DNAJC4, DNAJC5, DNAJC7, DNAJC8, DNASE1, DNASE1L1, DNASE1L2, DND1, DNLZ, DNM1, DNM1P35, DNM1P46, DNM2, DNMT1, DNMT3B, DNPEP, DNPH1, DOC2A, DOCK9-DT, DOHH, DOK1, DOK3, DOK4, DOLPP1, DORIP1, DOT1L, DPAGT1, DPF1, DPF3, DPH1, DPH3, DPH7, DPM1, DPM3, DPP3, DPP3-DT, DPP4, DPY19L3, DPY19L3-DT, DQX1, DR1, DRAM1, DRC10, DRC4, DRC5, DRG1, DRG2, DSCR9, DTD2, DTX2, DTX2P1-UPK3BP1-PMS2P11, DTX3L, DUS1L, DUS3L, DUS4L, DUSP12, DUSP16, DUSP18, DUSP23, DUSP28, DUSP3, DUSP7, DUXAP10, DUXAP9, DVL1, DVL2, DXO, DYNC1LI1, DYNC1LI2, DYNC2I2, DYNLL1, DYNLL2, DYNLRB1, DYNLT1, DYNLT2, DYNLT2B, DYNLT3, DYRK1B, DYRK3, DYSF, E2F1, E2F4, E2F6, E4F1, EAF1, EARS2, EBNA1BP2, ECD, ECE1, ECHDC3, ECHS1, ECI1, ECM1, ECSIT, EDC3, EDC4, EDEM1, EDEM2, EDF1, EEF1A1, EEF1AKMT3, EEF1AKMT4, EEF1AKMT4-ECE2, EEF1B2, EEF1G, EEF2K, EEF2KMT, EEIG1, EFCAB13-DT, EFCAB8, EFEMP2, EFHC1, EFHD2 (PMID 34520756)
- EFNA4, EFNB1, EFNB2, EFNB3, EFTUD2, EGFL8, EGLN2, EGLN3, EHD2, EHD3, EHD4, EID2, EID2B, EIF1, EIF1AD, EIF1AX, EIF2AK4, EIF2B1, EIF2B2, EIF2B4, EIF2D, EIF2S1, EIF2S2, EIF2S3, EIF3A, EIF3B, EIF3CL, EIF3D, EIF3G, EIF3I, EIF3K, EIF3L, EIF3M, EIF4A1, EIF4A3, EIF4E2, EIF4EBP1, EIF4G1, EIF4G2, EIF4H, EIF5A, ELAC2, ELDR, ELK4, ELL2, ELMO1, ELOB, ELOF1, EMC10, EMC1-AS1, EMC3, EMC3-AS1, EMC6, EMC7, EMC8, EME2, EMG1, EMILIN1, EMILIN2, EML1, EML2, EML2-AS1, EML3, EML4, EMP3, EMSLR, ENC1, ENDOG, ENDOV, ENG, ENGASE, ENO1, ENO2, ENO3, ENOPH1, ENOSF1, ENPP4, ENSA, ENTPD5, ENTPD6, ENTPD7, ENTR1, ENTREP2, ENTREP3, EOLA1, EOLA2, EP400P1, EPAS1, EPB41L1, EPB41L4A-AS1, EPC1-AS1, EPDR1, EPHB4, EPHX1, EPHX3, EPN1, EPOP, EPS8L1, ERAL1, ERBB2, ERCC2, ERCC6, ERF, ERFE, ERGIC1, ERGIC3, ERH, ERI1, ERI2, ERICH1, ERLEC1, ERLIN2, ERMAP, ERV3-1, ESAM, ESCO1, ESPL1, ESRRA, ESS2, ESYT1, ESYT2, ETFA, ETFB, ETV3, ETV5, EVA1B, EVC, EVC2, EVI5L, EVPL, EXD3, EXO5, EXOC1, EXOC3-AS1, EXOC7, EXOC8, EXOSC10, EXOSC4, EXOSC5, EXOSC6, EXOSC8, EXT1, EXTL1, EXTL3-AS1, EZH1, F12, F8, FAAP100, FAAP20, FABP5 (PMID 34520756)
- FABP6, FADD, FAF2, FAIM, FALEC, FAM110A, SIRAL2, FAM120AOS, FAM120B, FAM131A, FAM133B, FAM133DP, TIMCC, FAM13B-AS1, FAM156B, FAM161B, FAM168B, FAM169A-AS1, FAM171A2, FAM174C, FAM182A, ZBED8L, ZBED11, FAM201B, FAM20C, MIMS1, MIMS2, FAM216A, FAM218A, FAM219A, FAM219B, FAM220A, FAM234A, FAM27B, FAM27E3, FAM32A, FAM3A, FAM47E, FAM47E-STBD1, FAM50A, FAM53B, FAM53C, FAM76A, SACK1D, SACK1E, SACK1G, SACK1H, FAM85A, FAM86B1, FAM86B2, FAM86B3P, FAM86C1P, FAM86C2P, FAM86DP, FAM86EP, FAM86FP, FAM86HP, FAM86JP, FAM88D, FAM88E, FAM89A, FAM89B, FAM91A1, TSLIG3C, FANCG, FARSA, FAS, FASN, FASTK, FASTKD5, FAU, FBF1, FBLN7, FBRS, FBRSL1, FBXL12, FBXL15, FBXL19, FBXL5, FBXL6, FBXO2, FBXO24, FBXO28, FBXO31, FBXO41, FBXO44, FBXO46, FBXO48, FBXW10, FBXW10B, FBXW4P1, FBXW5, FBXW9, FCHO1, FCHSD1, FCSK, FDX2, FDXR, FECH, FEM1A, FEM1B, FEN1, FER1L5, FERMT3, FGD5-AS1, FGF11, FGF18, FGF8, FGFBP3, FGFR1OP2, FGFR3, FGFRL1, FHAD1, FHDC1, FHIP1B, FHIP2B, FHIT, FHL3, FHOD1, FICD, FIGNL2, FILIP1L, FIS1, FITM2, FIZ1, FKBP10, FKBP11, FKBP1A, FKBP4, FKBP8, FKBP9, FKRP, FLACC1, FLII, FLNC, FLOT2, FLT3LG, FLYWCH1, FLYWCH2, FMNL1, FN1, FN3K, FNDC10, FNDC4, FOSL2-AS1, FOXD1, FOXD2, FOXD2-AS1, FOXD4, FOXD4L1 (PMID 34520756)
- FOXD4L3, FOXD4L4, FOXD4L5, FOXD4L6, FOXH1, FOXJ2, FOXK1, FOXO3, FOXO3B, FOXO6, FOXP4, FOXP4-AS1, FOXRED1, FOXRED2, FPGS, FRAT1, FRAT2, FRMD6, FRMD6-AS1, FSCN1, FSCN2, FSCN3, FSD1, FSTL3, FTCD, FTH1, FTH1P3, FTL, FUBP3, FUNDC2, FUOM, FURIN, FUS, FUT4, FUT8-AS1, FUZ, FXYD5, FZD2, FZR1, G0S2, G3BP2, G6PC3, G6PD, GAA, GABBR1, GACAT2, GADD45GIP1, GAL3ST1, GALE, GALK1, GALNS, GALNT10, GALNT4, GALNT7, GALT, GAMT, GANAB, GAP43, GAPDH, GAS2L1, GAS6-AS1, GAS7, GATAD2A, GATD1, GATD1-DT, GATD3, GBA2, GBP3, GCC1, GCDH, GCFC2, GCLM, GCN1, GCNT2, GCOM1, GDF15, GDF9, GDI1, GDI2, GDPD2, GEMIN4, GEMIN7, GET3, GET4, GFER, GFOD2, GFOD3P, GFPT2, GFUS, GGA1, GGA2, GGA3, GGCT, GGNBP2, GGT1, GGT7, GHDC, GHRLOS, GIGYF1, GINS2, GIPC1, GIT1, GJC2, GJD2-DT, GLB1L, GLCCI1, GLI4, GLIPR2, GLRX5, GLT8D1, GLTP, GLUD1P2, GLUD1P3, GLYR1, GMDS-DT, GMEB1, GMEB2, GMPPB, GNA11, GNA15, GNAI2, GNAI3, GNAZ, GNB1, GNB1L, GNB3, GNG11, GNG12-AS1, GNL1, GNL2, GNL3L, GNMT, GNPNAT1, GNPTG, GNRH2, GOLGA1, GOLGA2, GOLGA3, GOLGA4-AS1, GOLGA6A, GOLGA6L22, GOLGA8H, GOLGA8IP, GOLGA8J, GOLGA8K, GOLGA8N, GOLGA8O, GOLGA8Q, GOLGA8R, GOLGA8T (PMID 34520756)
- GON7, GORASP1, GORASP2, GOSR2, GP1BB, GPAA1, GPALPP1, GPAT3, GPATCH2L, GPBAR1, GPC2, GPI, GPKOW, GPR107, GPR108, GPR137, GPR146, GPR150, GPR153, GPR155, GPR157, GPR176, GPR4, GPRC5D-AS1, GPRIN1, GPS1, GPS2, GPSM1, GPT, GPT2, GPX1, GPX3, GPX4, GRAMD1A, GRAMD2B, GRAPL-AS1, GRB7, GRHPR, GRIK4, GRIN2A, GRIN2D, GRK2, GRK5, GRK6P1, GRM2, GRM5, GRPEL1, GRTP1, GRWD1, GSDMD, GSDME, GSEC, GSK3A, GSKIP, GSTK1, GSTM3, GSTM4, GSTTP2, GSTZ1, GTF2A2, GTF2F1, GTF2F2, GTF2H1, GTF2H5, GTF2IRD1, GTF2IRD1P1, GTF2IRD2, GTF2IRD2B, GTF3A, GTF3C6, GTPBP2, GTPBP3, GTPBP4, GTPBP6, GTPBP8, GTSE1, GUCD1, GUSB, GUSBP11, GYG1, GYS1, GZF1, H1-0, H1-10, H1-10-AS1, H1-4, H1-5, H2AC11, H2AC13, H2AC14, H2AC16, H2AC17, H2AC18, H2AC19, H2AC21, H2AC25, H2AJ, H2AX, H2BC20P, H3-3B, H3C10, H3C13, H3C14, H3C15, H3C2, H4C1, H4C14, H4C15, H4C16, H4C2, H4C9, H6PD, HACL1, HADHB, HAGH, HAP1, HAPLN3, HAPSTR1, HARBI1, HARS1, HASPIN, HAT1, HAUS2, HAUS5, HAUS7, HAUS8, HAX1, HBEGF, HCCS, HCFC1, HCFC1R1, HCG11, HCG15, HCG18, HCG25, HCG27, HCG9, HCN2, HDAC10, HDAC11, HDAC11-AS1, HDAC3, HDAC4, HDAC4-AS1, HDAC5, HDAC7, HDAC9, HDGF, HDGFL2, HDHD3 (PMID 34520756)
- HDHD5, HEATR4, HECTD3, HEIH, HELZ-AS1, HEMK1, HERC2P11, HERPUD1, HEXA, HEXD, HFM1, HGH1, HGS, HHEX, HHIP-AS1, HHIPL1, HIGD1A, HIGD2A, HINFP, HINT1, HINT2, HIP1R, HIPK2, HIVEP3, HK1, HLA-C, HLA-E, HLA-F, HLA-H, HLCS, HM13, HM13-AS1, HMBS, HMCES, HMG20B, HMGA2, HMGCL, HMGN3-AS1, HMGXB3, HMOX1, HMOX2, HNRNPA2B1, HNRNPAB, HNRNPF, HNRNPL, HNRNPM, HNRNPU, HOGA1, HOMER3, HOMER3-AS1, HOOK2, HOTAIRM1, HOXB2, HOXB4, HOXB6, HOXB-AS1, HOXC4, HOXC5, HOXC-AS2, HPS1, HPS1-AS1, HPS4, HPSE2, HR, HROB, HS1BP3, HS3ST1, HS6ST1, HSBP1L1, HSD11B1L, HSD17B1, HSD17B14, HSD17B1-AS1, HSD3B7, HSDL2-AS1, HSF1, HSF2BP, HSF4, HSF5, HSFX1, HSFX2, HSH2D, HSP90AA1, HSPA12A, HSPA14, HSPA1A, HSPA1B, HSPA2, HSPA4, HSPA9, HSPB1, HSPBP1, HSPG2, HTATIP2, HTATSF1, HTD2, HTR7, HTR7P1, HTRA2, HTRA3, HTRA4, HTT-AS, HYAL2, HYAL3, HYKK, HYOU1, IAH1, IBA57-DT, ICAM3, ICAM5, IDH2, IDH2-DT, IDH3B, IDH3G, IDI1, IDS, IDUA, IER3-AS1, IER5L, IFFO1, IFI27L2, IFI35, IFIH1, IFIT5, IFITM1, IFRD1, IFRD2, IFT140, IFT22, IFT27, IFT57, IFT81, IGFBP1, IGFBP5, IGFBP7-AS1, IGFLR1, IGHMBP2, IGSF8, IKBKE, IKBKG, IL10RB, IL11, IL12A-AS1, IL15RA, IL17RA, IL17RC, IL17RE, IL18, IL1B, IL1RAP (PMID 34520756)
- IL1RAPL1, IL22RA1, IL27RA, IL31RA, IL34, IL4I1, IL4R, IL6, IL6R, IL6ST-DT, IL9R, ILF2, ILF3, ILF3-DT, IMMT, IMP3, IMPACT, IMPDH1, IMPDH2, INA, INAFM1, INCA1, INCENP, INF2, ING1, ING2-DT, ING5, INKA1, INMT-MINDY4, INO80B-WBP1, INO80E, INPP5A, INPP5E, INPP5J, INPP5K, INPPL1, INTS1, INTS10, INTS11, INTS15, INTS2, INTS3, INTS5, INTS6-AS1, IP6K2, IPCEF1, IPMK, IPO13, IPO4, IPO7, IPO9-AS1, IQCC, IQCE, IQGAP3, IQSEC1, IQSEC2, IQUB, IRAK2, IRF2, IRF2BP1, IRF3, IRF5, IRF7, IRF9, IRS1, IRX2-DT, IRX4, ISCA1, ISG20L2, ISOC1, ISYNA1, ITFG1-AS1, ITFG2, ITGA6, ITGA7, ITGA8, ITGB1BP1, ITGB3, ITGB5, ITIH4, ITM2C, ITPA, ITPK1, ITPKA, ITPKB, ITPKC, ITPR1, ITPR1-DT, ITPR3, IVD, IVNS1ABP, JADE2, JAGN1, JAK3, JARID2, JARID2-AS1, JMJD4, JMJD7, JMJD7-PLA2G4B, JOSD1, JOSD2, JPT1, JPT2, JRK, JTB, KALRN, KARS1, KAT2A, KAT5, KAT7, KAT8, KATNA1, KATNB1, KATNIP, KAZALD1, KAZN, KBTBD7, KCNAB2, KCNAB3, KCNC4, KCND1, KCNIP1, KCNIP2, KCNJ12, KCNJ14, KCNK3, KCNK4, KCNK4-CATSPERZ, KCNK6, KCNK7, KCNQ1, KCNQ1OT1, KCNQ3, KCTD11, KCTD13, KCTD17, KCTD18, KCTD2, KCTD20, KCTD4, KCTD5, KCTD7, KDELR1, KDELR2, KDELR3, KDM2B, KDM3A, KDM4A-AS1, KDM4B, KDM7A-DT (PMID 34520756)
- KDSR, KEAP1, KGD4, KHDRBS1, KHK, KHSRP, KIAA0513, KIAA0930, KIAA1191, KIAA1614, KIAA1614-AS1, KIAA1656, KIAA2013, KIF17, KIF1C, KIF25, KIF26B, KIF2C, KIF3C, KIF5A, KIF5B, KIF6, KIF7, KIF9, KIFC1, KIFC2, KIN, KIRREL1, KIRREL3, KLC1, KLC2, KLC4, KLF13, KLF16, KLHDC2, KLHDC3, KLHDC4, KLHDC8B, KLHL11, KLHL12, KLHL17, KLHL21, KLHL22, KLHL25, KLHL26, KLHL3, KLHL35, KLHL42, KLHL5, KLHL7-DT, KLHL8, KLHL9, KMT2B, KMT2D, KMT2E-AS1, KMT5A, KMT5C, KNOP1, KPNB1, KPTN, KRABD2, KRABD3, KRI1, KRT18, KRT23, KRT8, KRT86, KRTCAP2, KSR1, KSR2, KTI12, KXD1, KYAT3, L1CAM, L1CAM-AS1, L3MBTL2, LAG3, LAGE3, LAMB2, LAMC2, LAMP1, LAMTOR1, LAMTOR2, LANCL2, LARGE2, LAS1L, LAT, LBHD1, LBX2, LCAT, LDB1, LDB3, LDHA, LDLRAP1, LDLR-AS1, LEISA1, LEMD2, LENG8, LETM1, LETM2, LFNG, LGALS3, LGALS3BP, LGALS9, LGMN, LHX1-DT, LHX4-AS1, LIAT1, LIG1, LIG3, LIME1, LIMK1, LIMS1, LIN37, LINC00106, LINC00115, LINC00205, LINC00235, LINC00265, LINC00299, LINC00313, LINC00334, LINC00339, LINC00342, LINC00390, LINC00472, LINC00475, LINC00511, LINC00537, LINC00592, LINC00607, LINC00662, LINC00685, LINC00847, LINC00857, LINC00926, LINC00933, LINC00963, LINC01000, LINC01002, LINC01003, LINC01023, LINC01033, LINC01063, LINC01118, LINC01119, LINC01134, LINC01144, LINC01191, LINC01220 (PMID 34520756)
- LINC01237, LINC01270, LINC01271, LINC01273, LINC01303, LINC01311, LINC01356, LINC01424, LINC01443, LINC01444, LINC01460, LINC01465, LINC01521, LINC01535, LINC01569, LINC01583, LINC01588, LINC01599, LINC01607, LINC01635, LINC01638, LINC01664, LINC01679, LINC01730, LINC01775, LINC01787, LINC01800, LINC01841, LINC01880, LINC01962, LINC01983, LINC01990, LINC02026, LINC02043, LINC02057, LINC02099, LINC02175, LINC02255, LINC02256, LINC02310, LINC02323, LINC02361, LINC02454, LINC02511, LINC02709, LINC02762, LINC02875, LINC02878, LINC02939, LINC02983, LINC03011, LINC03027, LIPA, LIPE, LIPE-AS1, LIPG, LIPH, LIPT2-AS1, LITAF, LIX1L, LLGL1, LMAN2, LMBR1L, LMCD1, LMCD1-AS1, LMF1, LMF2, LMNB2, LMNTD2, LNCOC1, LNCOG, LNCRNA-IUR, LNCSRLR, LONP1, LOXL1, LOXL1-AS1, LOXL3, LOXL4, LPAR2, LPCAT1, LPCAT4, LPGAT1-AS1, LPIN1, LPIN3, LPP, LRCH4, LRIF1, LRP3, LRP5L, LRP8, LRP8-DT, LRPAP1, LRR1, LRRC14, LRRC17, LRRC24, LRRC27, LRRC28, LRRC47, LRRC56, LRRC59, LRRC61, LRRC71, LRRC73, LRRC74B, LRRC75B, LRRC8E, LRRFIP1, LRRK1, LRRN4CL, LRSAM1, LRWD1, LSM1, LSM10, LSM12, LSM4, LSM7, LSP1, LSP1P4, LSP1P5, LSS, LTAP1, LTB4R, LTB4R2, LTBP3, LTBP4, LTBR, LTC4S, LTO1, LTV1, LUC7L, LUNAR1, LURAP1, LURAP1L, LURAP1L-AS1, LUZP1, LY6E, LY6G5B, LYAR, LYL1, LYN, LYPD3, LYPLA2, LYRM1, LYRM2, LYRM9, LZTR1, LZTS2, M6PR, MACF1 (PMID 34520756)
- MACROD1, MACROH2A1, MAD1L1, MAD2L2, MAEA, MAF1, MAFB, MAGEH1, MAGT1, MAILR, MAK16, MALSU1, MAMDC4, MAMSTR, MAN1A1, MAN1B1, MAN2A1, MAN2A2, MAN2B1, MAN2B2, MAN2C1, MANBAL, MANEAL, MAP2K2, MAP2K7, MAP3K10, MAP3K11, MAP3K12, MAP3K14-AS1, MAP3K6, MAP3K7, MAP3K7CL, MAP4K2, MAP6D1, MAP7D1, MAP7D3, MAPK10, MAPK11, MAPK1IP1L, MAPK3, MAPK6, MAPK7, MAPK8IP2, MAPK8IP3, MAPKAPK3, MAPKBP1, MAPRE2, MAPT, MARCHF10-DT, MARCHF2, MARCHF4, MARK2, MARK4, MARVELD1, MAST3, MAT2A, MATN1-AS1, MAU2, MAVS, MAZ, MB21D2, MBD1, MBD3, MBD6, MBNL1, MBOAT7, MC1R, MCAM, MCAT, MCCC1, MCFD2, MCL1, MCM2, MCM4, MCM5, MCM7, MCOLN1, MCRIP1, MCRIP2, MCRS1, MDC1, MDH2, MDK, MDM2, MDM4, MDN1-AS1, MDP1, MECP2, MED10, MED15, MED16, MED17, MED22, MED25, MED26, MED29, MED4, MED7, MED9, MEDAG, MEF2B, MEF2D, MEGF8, MEIS3, MELTF, MEN1, MEPCE, MESP1, METRNL, METTL1, METTL25B, METTL26, METTL27, METTL2A, METTL2B, MEX3B, MEX3D, MFGE8, MFN2, MFRP, MFSD12, MFSD2B, MGARP, MGAT1, MGAT5B, MGMT, MGRN1, MIA2-AS1, MIA-RAB4B, MIAT, MIATNB, MIB2, MICAL1, MICAL2, MICAL3, MICALL2, MICB, MICB-DT, MICOS10, MICOS10-NBL1, MICOS13, MID1IP1, MIEF1, MIEF2, MIER2, MIF, MIF4GD, MIF4GD-DT, MIF-AS1, MIGA2 (PMID 34520756)
- MIIP, MINCR, MINDY2, MINDY4, MINK1, MIPEPP3, MIR12119, MIR1268A, MIR1469, MIR181A1HG, MIR181A2HG, MIR1908, MIR191, MIR193BHG, MIR3124, MIR3175, MIR339, MIR34BHG, MIR3661, MIR3677HG, MIR378D2, MIR3936HG, MIR425, MIR4321, MIR4449, MIR4453, MIR4521, MIR4687, MIR4707, MIR4710, MIR4713HG, MIR4754, MIR4763, MIR484, MIR5047, MIR548F3, MIR548N, MIR5689HG, MIR574, MIR600HG, MIR658, MIR671, MIR6781, MIR6790, MIR6850, MIR6853, MIR6875, MIR7111, MIR762HG, MIR7706, MIR7845, MIR941-1, MIR941-2, MIR941-3, MIR941-4, MIR941-5, MIR99B, MIRLET7A3, MIRLET7BHG, MIS12, MISP3, MKNK1, MKRN2, MLKL, MLLT1, MLLT6, MLST8, MLX, MLXIP, MLXIPL, MMD, MMP15, MMP17, MMP19, MMP24-AS1-EDEM2, MMP25, MMP25-AS1, MOAP1, MOB1A, MOB2, MOB3C, MOCS1, MOCS3, MOGS, MON1A, MON1B, MORC3, MORN1, MOSPD3, MOV10, MOV10L1, MPG, MPL, MPLKIP, MPND, MPP3, MPP4, MPRIP, MPST, MPV17L2, MRC2, MRGBP, MRI1, MRM1, MRM2, MRM3, MRNIP-DT, MROH1, MROH6, MRPL11, MRPL12, MRPL14, MRPL17, MRPL20, MRPL20-AS1, MRPL21, MRPL23, MRPL28, MRPL34, MRPL38, MRPL4, MRPL40, MRPL41, MRPL43, MRPL46, MRPL53, MRPL54, MRPL55, MRPL57, MRPL58, MRPL9, MRPS12, MRPS15, MRPS16, MRPS17, MRPS18A, MRPS2, MRPS21, MRPS26, MRPS34, MRPS7, MSANTD1, MSANTD2, MSANTD2-AS1, MSANTD3-TMEFF1, MSH4, MSH6, MSI2, MSLN, MSRB1 (PMID 34520756)
- MSRB3, MST1R, MSTO1, MSTO2P, MT1E, MTA1, MTA1-DT, MTA2, MTARC2, MTCH1, MTCH2, MTCL1, MTCL2, MTFMT, MTFP1, MTG1, MTG2, MTHFD2, MTHFR, MTMR1, MTMR14, MTMR2, MTMR4, MTMR6, MTMR9LP, MTRF1L, MTRFR, MTUS1, MTVR2, MTX1, MUL1, MUSTN1, MUTYH, MVB12A, MVD, MVP, MX2, MXD1, MXD3, MXD4, MXRA8, MYBBP1A, MYBL2, MYBPHL, MYCL, MYD88, MYDGF, MYG1, MYL12B, MYL5, MYL6B, MYLK, MYO15A, MYO15B, MYO18A, MYO19, MYO1C, MYO1D, MYO1G, MYO9B, MYORG, MYOSLID-AS1, MYPOP, MYRF, MYZAP, MZB1, MZF1, MZF1-AS1, MZT1, MZT2A, MZT2B, NAA10, NAA40, NAA60, NAA80, NAAA, NAB2, NABP1, NABP2, NACC1, NACC2, NADSYN1, NAGPA, NAGS, NANOS1, NANOS3, NANS, NAPA, NAPRT, NARF, NASP, NAT16, ASPNAT, NAT9, NATD1, NAXD, NAXE, NBDY, NBEAL2, NCAPG2, NCAPH2, NCBP1, NCBP2, NCBP2AS2, NCBP3, NCDN, NCF1, NCF1B, NCF1C, NCF2, NCKAP5-AS2, NCKAP5L, NCKIPSD, NUCLEOLIN, NCLN, NCOA4, NCOR2, NCS1, NCSTN, NDFIP2, NDOR1, NDRG4, NDST1, NDST2, NDUFA11, NDUFA12, NDUFA13, NDUFA2, NDUFA3, NDUFA6, NDUFA7, NDUFAB1, NDUFAF3, NDUFAF8, NDUFB10, NDUFB11, NDUFB2, NDUFB7, NDUFB8, NDUFB9, NDUFS2, NDUFS5, NDUFS6, NDUFS7, NDUFS8, NDUFV1, NDUFV2-AS1, NECAB3, NECAP2, NECTIN1 (PMID 34520756)
- NEDD4, NEIL1, NEIL2, NEK6, NEK8, NEK9, NELFA, NELFB, NELFE, NEU1, NEURL2, NEURL4, NEXN-AS1, NF2, NFATC1, NFATC2IP, NFATC4, NFE2, NFE2L1, NFE2L3, NFIC, NFIX, NFKB2, NFKBIB, NFKBID, NFKBIE, NFKBIZ, NFRKB, NFYC-AS1, NHERF1, NHERF2, NHLRC1, NHP2, NHSL2, NHSL3, NICN1, NINJ2, NINJ2-AS1, NIP7, NIPA2, NIPSNAP3A, NISCH, NIT1, NKAP, NKILA, NKIRAS2, NLE1, NLGN2, NLRC5, NLRP1, NLRP2, NLRX1, NMB, NME1-NME2, NME2, NME3, NME4, NMNAT2, NMRAL1, NOA1, NOB1, NOC2L, NOC4L, NOL3, NOL6, NOLC1, NOM1, NONO, NOP14, NOP16, NOP2, NOP53, NOP58, NOP9, NORAD, NPAS2, NPC1, NPDC1, NPEPL1, NPEPPS, NPEPPSP1, NPM1, NPPA-AS1, NPPC, NPRL2, NPRL3, NQO1, NQO2, NR1D2, NR1H2, NR2C2AP, NR2F6, NR4A2, NRAV, NRBF2, NRBP1, NRBP2, NRDE2, NREP-AS1, NRG1, NRGN, NRL, NRN1L, NRROS, NRSN2, NSFL1C, NSMCE3, NSMCE4A, NSMF, NSUN2, NSUN5, NSUN5P1, NSUN5P2, NT5C, NT5C3B, NT5DC2, NT5M, NTAN1, NTHL1, NTM, NTMT1, NTN1, NUAK2, NUBP1, NUBP2, NUCB1, NUDC, NUDT1, NUDT14, NUDT15, NUDT16, NUDT16L1, NUDT16L2P, NUDT17, NUDT22, NUDT4, NUDT4B, NUDT4P2, NUDT7, NUDT8, NUFIP1, NUMA1, NUMBL, NUP153-AS1, NUP210L, NUP50, NUP50-DT, NUP54, NUP58, NUP62 (PMID 34520756)
- NUP85, NUP88, NUTF2, NWD1, NXN, NXT1, NYAP1, OAF, OARD1, OAS3, OAT, OAZ1, OBSCN, OBSL1, OCEL1, ODAD1, ODF2, OFD1, OGFOD2, OGFOD3, OGFRP1, OGG1, OGT, OIP5, OLFM2, OLFML2B, OMA1, OPA3, OPTN, OR1F1, OR2A1-AS1, OR2A20P, ORAI1, ORAI2, ORAI3, ORMDL1, ORMDL3, OSBP2, OSBPL10, OSBPL5, OSBPL7, OSER1, OSMR, OSMR-DT, OST4, OSTC, OSTM1, OTUB1, OTUB2, OTUD1, OTX1, OVCA2, OXA1L, OXCT1-AS1, OXCT2, OXCT2P1, OXLD1, P2RX4, P2RX5, P2RX5-TAX1BP3, P2RY11, P3H1, P3H3, P3H4, P3R3URF-PIK3R3, P4HTM, PABPC1, PABPC1L, PABPN1, PACC1, PACS2, PACSIN2, PACSIN3, PAF1, PAFAH1B1, PAG1, PAGR1, PAK2, PAK4, PALM2AKAP2, PALMD, PAM16, PAMR1, PAN3-AS1, PANK2, PANK4, PANO1, PANX1, PAOX, PAPOLA-DT, PAPPA, PAQR3, PAQR4, PAQR6, PARD6G-AS1, PARK7, PARN, PARP10, PARP12, PARP16, PARP3, PARTICL, PARVA, PARVB, PATL1, PATZ1, PAWR, PAXBP1-AS1, PAXIP1-DT, PAXX, PBLD, PBX4, PCAT6, PCBP1-AS1, PCBP2-OT1, PCBP4, PCCA-DT, PCDH11X, PCDHGA1, PCDHGA2, PCDHGA3, PCDHGA4, PCDHGA5, PCDHGB1, PCDHGB2, PCED1A, PCGF2, PCGF3, PCIF1, PCK2, PCNA-AS1, PCNP, PCNT, PCNX3, PCOLCE, PCOLCE-AS1, PCSK4, PCSK7, PCTP, PCYT2, PDAP1, PDCD5, PDCD6IPP2, PDCL3, PDE12, PDE3A, PDE4A, PDE4DIPP4, PDE6D, PDGFA (PMID 34520756)
- PDGFRA, PDHB, PDIA4, PDIA5, PDIA6, PDK1, PDK2, PDLIM2, PDLIM4, PDPK1, PDRG1, PDXDC1, PDXK, PDXP, PDZD7, PEAR1, PEBP1, PEDS1, PEF1, PEG13, PELI1, PELI3, PEPD, PERP, PES1, PEX10, PEX11B, PEX11G, PEX12, PEX16, PEX26, PEX39, PEX6, PGAM2, PGAM5, PGAP4, PGAP6, PGBD2, PGD, PGLS, PGLS-DT, PGM2L1, PGP, PGPEP1, PGS1, PHACTR2, PHAX, PHB2, PHC2-AS1, PHETA1, PHEX, PHF1, PHF13, PHF19, PHF2, PHF20, PHF23, PHF5A, PHKG1, PHKG2, PHLDB3, PHRF1, PHYH, PHYHD1, PHYHIP, PHYKPL, PI4KAP1, PI4KAP2, PI4KB, PIAS3, PIAS4, PICALM, PICK1, PIERCE1, PIGC, PIGF, PIGG, PIGH, PIGL, PIGO, PIGP, PIGQ, PIGS, PIGT, PIGV, PIGX, PIGY, PIH1D1, PIK3CD-AS2, PIK3IP1, PIK3R2, PIK3R3, PILRA, PILRB, PIM1, PIM2, PIN1, PINK1, PINK1-AS, PIP4K2B, PIP4K2C, PIP5K1A, PIP5K1C, PIP5KL1, PISD, PITPNA-AS1, PITPNM2, PITRM1, PITRM1-AS1, PITX1, PITX1-AS1, PKD1, PKD1-AS1, PKD1P1, PKD1P3-NPIPA1, PKD1P4-NPIPA8, PKD1P5-LOC105376752, PKD1P6-NPIPP1, PKDCC, PKM, PKMYT1, PKN1, PKN3, PKNOX1, PLA2G4B, PLA2G4C, PLAAT4, PLAGL2, PLAUR, PLB1, PLBD2, PLCD1, PLCD3, PLCG1, PLCG1-AS1, PLCXD1, PLCXD2, PLD2, PLEK2, PLEKHA4, PLEKHG4, PLEKHG5, PLEKHH3, PLEKHJ1, PLEKHM1, PLEKHM1P1, PLEKHM2, PLEKHN1, PLEKHO1, PLEKHO2 (PMID 34520756)
- PLGRKT, PLIN1, PLIN3, PLK1, PLLP, PLPP5, PLPP6, PLPPR2, PLSCR3, PLTP, PLXNA1, PLXNA3, PLXNB2, PLXNB3, PLXND1, PMAIP1, PMF1, PMF1-BGLAP, PML, PMM1, PMM2, PMPCA, PMS2, PMS2P1, PMS2P2, PMS2P3, PMS2P4, PMS2P5, PMS2P7, PMS2P9, PNCK, PNKD, PNMA2, PNN, PNO1, PNP, PNPLA3, PNPLA4, PNPLA5, PNPLA6, PNPLA7, POC1A, POC1B-GALNT4, POFUT1, POFUT2, POFUT4, POLA2, POLD1, POLD2, POLD4, POLDIP2, POLDIP3, POLE, POLE3, POLG, POLL, POLM, POLR1C, POLR1F, POLR1G, POLR2A, POLR2C, POLR2D, POLR2E, POLR2F, POLR2G, POLR2H, POLR2J, POLR2J2, POLR2J3, POLR2J4, POLR2M, POLR3C, POLR3D, POLR3E, POLR3F, POLR3H, POLRMT, POM121C, POMGNT1, POMP, POMT1, POMZP3, POP4, POP7, POPDC1, POR, PORCN-DT, POU5F2, PPAN, PPAN-P2RY11, PPARA, PPARD, PPARGC1B, PPCDC, PPDPF, PPFIA3, PPIA, PPIB, PPIC, PPIF, PPIL1, PPIL2, PPIL6, PPM1F, PPM1F-AS1, PPM1G, PPM1H, PPM1J, PPM1K, PPM1M, PPM1N, PPOX, PPP1CA, PPP1R11, PPP1R12A-AS1, PPP1R12C, PPP1R13L, PPP1R15B, PPP1R16A, PPP1R2, PPP1R26, PPP1R37, PPP1R3D, PPP1R8, PPP1R9B, PPP2CB, PPP2R1A, PPP2R3B, PPP2R3C, PPP4C, PPP4R1-AS1, PPP5C, PPP6C, PPP6R1, PPRC1, PPT2, PPT2-EGFL8, PRAF2, PRDM10-DT, PRDM11, PRDM12, PRDX1, PRDX2, PRDX3, PRDX5, PRECSIT, PRELID3A, PRELID3B, PRICKLE2 (PMID 34520756)
- PRICKLE4, PRKAB1, PRKACA, PRKAG2, PRKAR1B, PRKAR2A, PRKCA, PRKCH, PRKCSH, PRKCZ, PRKCZ-AS1, PRKCZ-DT, PRKD2, PRKRIP1, PRMT2, PRMT6, PROB1, PROCA1, PROCR, PRORSD1P, PROSER3, PRPF19, PRPF3, PRPF31, PRPF38B, PRPS1, PRPSAP1, PRR12, PRR14, PRR22, PRR25, PRR34-AS1, PRR5, PRR5-ARHGAP8, PRR5L, PRRC2A, PRRG2, PRRT2, PRRT3, PRRT3-AS1, PRRX2, PRSS27, PRSS53, PRX, PRXL2B, PRXL2C, PSCA, PSEN2, PSG1, PSG11, PSG3, PSG8, PSKH1, PSMA3-AS1, PSMA7, PSMB1, PSMB3, PSMB5, PSMB8, PSMB8-AS1, PSMB9, PSMC1, PSMC3, PSMC3IP, PSMC4, PSMC5, PSMD12, PSMD13, PSMD3, PSMD7, PSMD9, PSME1, PSME2, PSMG1, PSMG3, PSMG3-AS1, PSMG4, PSORS1C1, PSRC1, PSTPIP1, PTAFR, PTCD1, PTCSC2, PTDSS2, PTGER4P2-CDK2AP2P2, PTGES2, PTGES3, PTGES3L-AARSD1, PTH2R, PTK6, PTMA, PTMS, PTOV1, PTOV1-AS2, PTP4A3, PTPA, PTPN1, PTPN11, PTPN14, PTPN18, PTPN23, PTPRE, PTPRF, PTPRJ, PTPRN, PTPRR, PTPRS, PTRH1, PTRH2, PTS, PTTG1IP2, PUS1, PUSL1, PVT1, PWP2, PWWP2B, PWWP3A, PXMP2, PXN, PYCARD, PYCARD-AS1, PYCR1, PYCR2, PYCR3, PYGB, PYGM, PYGO2, PYROXD2, PYURF, QARS1, QPCTL, QRICH1, QRICH2, QSOX1, QSOX2, QTGAL, QTRT1, R3HCC1, RAB11B-AS1, RAB11FIP3, RAB11FIP5, RAB1A, RAB1B, RAB24, RAB27A, RAB29, RAB30-DT, RAB32, RAB33B-AS1, RAB34 (PMID 34520756)

Compound: Smoke (MeSH D012906)
